MNXR200328: reaction in the MetaNetX namespace

Reaction: aldehydo-D-glucose (MNXM1364062) + 5-oxo-L-proline (MNXM722719) = N-(1-deoxy-D-fructos-1-yl)-5-oxo-L-proline (MNXM1560041) + H2O (WATER)
Mass and charge balanced.

The same reaction in each source database:
- MetaCyc RXN-23847: aldehydo-D-glucose + 5-oxo-L-proline => N-(1-deoxy-D-fructos-1-yl)-5-oxo-L-proline + H2O
